EC 1.1.1.200: aldose-6-phosphate reductase (NADPH)

Reaction catalysed:
- D-sorbitol 6-phosphate + NADP(+) = aldehydo-D-glucose 6-phosphate + NADPH + H(+)
Other names: NADP-dependent D-sorbitol-6-phosphate dehydrogenase
Comments:
- In the reverse reaction, acts also on D-galactose 6-phosphate and, more slowly, on D-mannose 6-phosphate and 2-deoxy-D-glucose 6-phosphate.
Class: Oxidoreductases (EC 1.-.-.-) > Acting on the CH-OH group of donors (EC 1.1.-.-) > With NAD(+) or NADP(+) as acceptor (EC 1.1.1.-)
Rhea reactions: D-sorbitol 6-phosphate + NADP(+) = aldehydo-D-glucose 6-phosphate + NADPH + H(+) (RHEA:20037)

Swiss-Prot proteins (1 in 1 organisms):
- Malus domestica (Apple) (Pyrus malus): S6PDH (P28475)
